bisphenol F (part 14 of 14)
Homo sapiens, Comparative Toxicogenomics Database, MeSH C000611646

- [bisphenol F co-treated with Fulvestrant] results in increased methylation of WFDC21P gene (PMID 31601247)
- [bisphenol F co-treated with Fulvestrant] results in increased methylation of WIPI2 gene (PMID 31601247)
- [bisphenol F co-treated with Fulvestrant] results in increased methylation of WNK1 gene (PMID 31601247)
- [bisphenol F co-treated with Fulvestrant] results in increased methylation of XXYLT1 gene (PMID 31601247)
- [bisphenol F co-treated with Fulvestrant] results in increased methylation of YPEL5 gene (PMID 31601247)
- [bisphenol F co-treated with Fulvestrant] results in increased methylation of ZBTB17 gene (PMID 31601247)
- [bisphenol F co-treated with Fulvestrant] results in decreased methylation of ZBTB20 gene (PMID 31601247)
- [bisphenol F co-treated with Fulvestrant] results in decreased methylation of ZNF215 gene (PMID 31601247)
- [bisphenol F co-treated with Fulvestrant] results in decreased methylation of ZNF540 gene (PMID 31601247)
- [bisphenol F co-treated with Fulvestrant] results in increased methylation of ZNRF2 gene (PMID 31601247)

Effects on cell and tissue processes:
- bisphenol F affects acetate biosynthetic process, in Hep G2 Cells (PMID 31121516)
- bisphenol F affects alanine biosynthetic process, in Hep G2 Cells (PMID 31121516)
- [bisphenol F affects alanine biosynthetic process] which results in increased secretion of Alanine, in Hep G2 Cells (PMID 31121516)
- bisphenol F affects amino acid biosynthetic process, in Hep G2 Cells (PMID 31121516)
- [bisphenol F affects amino acid biosynthetic process] which results in increased secretion of Alanine, in Hep G2 Cells (PMID 31121516)
- [bisphenol F affects amino acid biosynthetic process] which results in increased secretion of Glycine, in Hep G2 Cells (PMID 31121516)
- bisphenol F results in decreased ATP biosynthetic process, in Erythrocytes (PMID 29079494)
- bisphenol F results in decreased ATP hydrolysis activity, in Erythrocytes (PMID 29079494)
- 3-(2,4-dichloro-5-methoxyphenyl)-2-sulfanyl-4(3H)-quinazolinone inhibits the reaction [[bisphenol F affects ATP metabolic process] which results in decreased abundance of Adenosine Triphosphate], in Embryonic Stem Cells, Myocytes, Cardiac (PMID 34023961)
- bisphenol F affects ATP metabolic process, in Embryonic Stem Cells, Myocytes, Cardiac (PMID 34023961)
- bisphenol F affects ATP metabolic process, in Induced Pluripotent Stem Cells, Hepatocytes (PMID 33312107)
- bisphenol F affects ATP metabolic process, in Granulosa Cells, Cells, Cultured, Mitochondria (PMID 39929295)
- [bisphenol F affects ATP metabolic process] which results in decreased abundance of Adenosine Triphosphate, in Embryonic Stem Cells, Myocytes, Cardiac (PMID 34023961)
- [bisphenol F affects ATP metabolic process] which results in decreased abundance of Adenosine Triphosphate, in Induced Pluripotent Stem Cells, Hepatocytes (PMID 33312107)
- [bisphenol F affects ATP metabolic process] which results in decreased abundance of Adenosine Triphosphate, in Granulosa Cells, Cells, Cultured, Mitochondria (PMID 39929295)
- Cyclosporine inhibits the reaction [[bisphenol F affects ATP metabolic process] which results in decreased abundance of Adenosine Triphosphate], in Embryonic Stem Cells, Myocytes, Cardiac (PMID 34023961)
- 4-(6-bromo-1,3-benzodioxol-5-yl)-3a,4,5,9b-3H-cyclopenta(c)quinoline inhibits the reaction [bisphenol F affects calcium ion homeostasis], in Breast, Cell Line, Tumor (PMID 28858478)
- bisphenol F affects calcium ion homeostasis, in MCF-7 Cells (PMID 26916392)
- bisphenol F affects calcium ion homeostasis, in Breast, Cell Line, Tumor (PMID 28858478)
- bisphenol F results in decreased cell-cell junction, in MCF-7 Cells (PMID 28808208)
- bisphenol F results in increased cell migration, in MCF-7 Cells (PMID 28808208)
- Fulvestrant inhibits the reaction [bisphenol F results in increased cell migration], in MCF-7 Cells (PMID 28808208)
- bisphenol F affects cell population proliferation, in MCF-7 Cells (PMID 26916392)
- bisphenol F results in increased cell population proliferation, in MCF-7 Cells (PMID 28616630, 28808208)
- Fulvestrant inhibits the reaction [bisphenol F results in increased cell population proliferation], in MCF-7 Cells (PMID 28808208)
- 3-(2,4-dichloro-5-methoxyphenyl)-2-sulfanyl-4(3H)-quinazolinone inhibits the reaction [bisphenol F affects cellular calcium ion homeostasis], in Embryonic Stem Cells, Myocytes, Cardiac (PMID 34023961)
- 4-(2-phenyl-5,7-bis(trifluoromethyl)pyrazolo(1,5-a)pyrimidin-3-yl)phenol inhibits the reaction [bisphenol F affects cellular calcium ion homeostasis], in Embryonic Stem Cells, Myocytes, Cardiac (PMID 34023961)
- 4-(2-phenyl-5,7-bis(trifluoromethyl)pyrazolo(1,5-a)pyrimidin-3-yl)phenol promotes the reaction [Cyclosporine inhibits the reaction [bisphenol F affects cellular calcium ion homeostasis]], in Embryonic Stem Cells, Myocytes, Cardiac (PMID 34023961)
- bisphenol F affects cellular calcium ion homeostasis, in Embryonic Stem Cells, Myocytes, Cardiac (PMID 34023961)
- Cyclosporine inhibits the reaction [bisphenol F affects cellular calcium ion homeostasis], in Embryonic Stem Cells, Myocytes, Cardiac (PMID 34023961)
- Cyclosporine promotes the reaction [4-(2-phenyl-5,7-bis(trifluoromethyl)pyrazolo(1,5-a)pyrimidin-3-yl)phenol inhibits the reaction [bisphenol F affects cellular calcium ion homeostasis]], in Embryonic Stem Cells, Myocytes, Cardiac (PMID 34023961)
- Verapamil inhibits the reaction [bisphenol F affects cellular calcium ion homeostasis], in Embryonic Stem Cells, Myocytes, Cardiac (PMID 34023961)
- bisphenol F affects cellular metabolic process, in Embryonic Stem Cells (PMID 34023961)
- bisphenol F affects cellular metabolic process, in Embryonic Stem Cells, Myocytes, Cardiac (PMID 34023961)
- bisphenol F affects cellular metabolic process, in Insulin-Secreting Cells, Cell Line, Tumor (PMID 35457000)
- bisphenol F analog results in decreased cellular metabolic process, in Prostate, Fibroblasts, Cell Line (PMID 34474090)
- [bisphenol F co-treated with cylindrospermopsin] results in decreased cellular metabolic process, in Hep G2 Cells (PMID 32244372)
- bisphenol F results in decreased cellular metabolic process, in Embryonic Stem Cells (PMID 31812737)
- bisphenol F results in decreased cellular metabolic process, in Neural Stem Cells (PMID 31812737)
- bisphenol F results in decreased cellular metabolic process, in Prostate, Fibroblasts, Cell Line (PMID 34474090)
- bisphenol F results in decreased cellular metabolic process, in Placenta, Trophoblasts, Cell Line (PMID 33916708)
- bisphenol F results in increased cellular metabolic process, in MCF-7 Cells (PMID 31601247)
- bisphenol F results in increased cellular metabolic process, in Breast, Cell Line, Tumor (PMID 39736419)
- Fulvestrant inhibits the reaction [bisphenol F results in increased cellular metabolic process], in MCF-7 Cells (PMID 31601247)
- bisphenol F results in decreased cellular respiration, in Granulosa Cells, Cells, Cultured (PMID 39929295)
- [bisphenol F co-treated with cylindrospermopsin] results in increased cellular response to DNA damage stimulus, in Hep G2 Cells (PMID 32244372)
- [[bisphenol F co-treated with cylindrospermopsin] results in increased cellular response to DNA damage stimulus] which results in increased expression of H2AX protein, in Hep G2 Cells (PMID 32244372)
- bisphenol F results in increased cellular response to DNA damage stimulus, in MCF-7 Cells (PMID 26916392)
- bisphenol F results in increased cellular response to DNA damage stimulus, in Hep G2 Cells (PMID 31207516)
- bisphenol F results in increased chromatin remodeling, in Placenta, Trophoblasts, Cell Line (PMID 33916708)
- bisphenol F results in increased cysteine-type peptidase activity, in Placenta, Trophoblasts, Cell Line (PMID 33916708)
- bisphenol F results in increased cysteine-type peptidase activity, in Induced Pluripotent Stem Cells, Hepatocytes (PMID 33312107)
- bisphenol F results in increased detection of oxidative stress, in Stromal Cells (PMID 35940389)
- bisphenol F affects DNA methylation, in Placenta (PMID 36473650)
- bisphenol F affects DNA methylation on cytosine within a CG sequence, in MCF-7 Cells (PMID 31601247)
- [[bisphenol F results in increased DNA methylation on cytosine within a CG sequence] which results in increased methylation of FGF13 gene] which affects embryonic digit morphogenesis, in Placenta, Fingers (PMID 38898774)
- Fulvestrant affects the reaction [bisphenol F affects DNA methylation on cytosine within a CG sequence], in MCF-7 Cells (PMID 31601247)
- [bisphenol F affects regulation of DNA methylation] which affects epigenetic regulation of gene expression, in Leukocytes, Mononuclear (PMID 38338858)
- bisphenol F affects estrogen metabolic process, in Adrenal Cortex, Cell Line, Tumor (PMID 33753083)
- [bisphenol F affects estrogen metabolic process] which results in increased abundance of Estradiol, in Adrenal Cortex, Cell Line, Tumor (PMID 33753083)
- bisphenol F affects fat cell differentiation, in Adipocytes (PMID 34186270)
- bisphenol F affects formate biosynthetic process, in Hep G2 Cells (PMID 31121516)
- [bisphenol F affects formate biosynthetic process] which results in decreased secretion of formic acid, in Hep G2 Cells (PMID 31121516)
- [bisphenol F affects mitotic cell cycle process] which results in increased G2/M transition of mitotic cell cycle, in MCF-7 Cells (PMID 31601247)
- bisphenol F affects gluconeogenesis, in Hep G2 Cells (PMID 31121516)
- [bisphenol F affects gluconeogenesis] which results in increased secretion of Glucose, in Hep G2 Cells (PMID 31121516)
- bisphenol F affects glutamate biosynthetic process, in Hep G2 Cells (PMID 31121516)
- bisphenol F affects glutamine biosynthetic process, in Hep G2 Cells (PMID 31121516)
- bisphenol F affects glutathione metabolic process, in Breast, Cell Line, Tumor (PMID 39736419)
- [bisphenol F affects glutathione metabolic process] which results in decreased abundance of Glutathione, in Breast, Cell Line, Tumor (PMID 39736419)
- [bisphenol F affects glutathione metabolic process] which results in increased abundance of Glutathione, in Prostate, Cell Line (PMID 31875995)
- bisphenol F affects glycine biosynthetic process, in Hep G2 Cells (PMID 31121516)
- [bisphenol F affects glycine biosynthetic process] which results in increased secretion of Glycine, in Hep G2 Cells (PMID 31121516)
- bisphenol F results in increased intrinsic apoptotic signaling pathway in response to endoplasmic reticulum stress, in Stromal Cells (PMID 35940389)
- bisphenol F affects isoleucine biosynthetic process, in Hep G2 Cells (PMID 31121516)
- bisphenol F affects leucine biosynthetic process, in Hep G2 Cells (PMID 31121516)
- [bisphenol A co-treated with bisphenol F co-treated with bisphenol S] results in increased lipid droplet formation, in Adipocytes, Cells, Cultured (PMID 35736896)
- bisphenol F promotes the reaction [[Dexamethasone co-treated with 1-Methyl-3-isobutylxanthine co-treated with INS protein] results in increased lipid droplet formation], in Adipose Tissue, Stem Cells, Cells, Cultured, Intracellular Space (PMID 33865937)
- bisphenol F results in increased lipid droplet formation, in Adipocytes, Cells, Cultured (PMID 35736896)
- bisphenol F results in increased lipid droplet formation, in Hep G2 Cells (PMID 39778647)
- Fulvestrant inhibits the reaction [[bisphenol A co-treated with bisphenol F co-treated with bisphenol S] results in increased lipid droplet formation], in Adipocytes, Cells, Cultured (PMID 35736896)
- Fulvestrant inhibits the reaction [bisphenol F promotes the reaction [[Dexamethasone co-treated with 1-Methyl-3-isobutylxanthine co-treated with INS protein] results in increased lipid droplet formation]], in Adipose Tissue, Stem Cells, Cells, Cultured, Intracellular Space (PMID 33865937)
- Fulvestrant inhibits the reaction [bisphenol F results in increased lipid droplet formation], in Adipocytes, Cells, Cultured (PMID 35736896)
- bisphenol F affects L-phenylalanine biosynthetic process, in Hep G2 Cells (PMID 31121516)
- bisphenol F affects lysine biosynthetic process, in Hep G2 Cells (PMID 31121516)
- [bisphenol F affects regulation of mitochondrial membrane potential] which results in increased membrane depolarization, in Granulosa Cells, Cells, Cultured, Mitochondria (PMID 39929295)
- [bisphenol F affects metabolic process] which affects the abundance of 2-aminoethylmethacrylate, in Colon (PMID 34774955)
- [bisphenol F affects metabolic process] which affects the abundance of 3-hydroxybenzoic acid, in Colon (PMID 34774955)
- [bisphenol F affects metabolic process] which affects the abundance of 4-cresol, in Colon (PMID 34774955)
- [bisphenol F affects metabolic process] which affects the abundance of 5-methoxyindoleacetic acid, in Colon (PMID 34774955)
- [bisphenol F affects metabolic process] which affects the abundance of Agmatine, in Colon (PMID 34774955)
- [bisphenol F affects metabolic process] which affects the abundance of arabinofuranose, in Colon (PMID 34774955)
- [bisphenol F affects metabolic process] which affects the abundance of Butorphanol, in Colon (PMID 34774955)
- [bisphenol F affects metabolic process] which affects the abundance of Catechin, in Colon (PMID 34774955)
- [bisphenol F affects metabolic process] which affects the abundance of Cholesterol, in Colon (PMID 34774955)
- [bisphenol F affects metabolic process] which affects the abundance of Cystine, in Colon (PMID 34774955)
- [bisphenol F affects metabolic process] which affects the abundance of digalacturonic acid, in Colon (PMID 34774955)
- [bisphenol F affects metabolic process] which affects the abundance of galacturonic acid, in Colon (PMID 34774955)
- [bisphenol F affects metabolic process] which affects the abundance of Glycine, in Colon (PMID 34774955)
- [bisphenol F affects metabolic process] which affects the abundance of Histidine, in Colon (PMID 34774955)
- [bisphenol F affects metabolic process] which affects the abundance of melezitose, in Colon (PMID 34774955)
- [bisphenol F affects metabolic process] which affects the abundance of methylglucoside, in Colon (PMID 34774955)
- [bisphenol F affects metabolic process] which affects the abundance of N-acetylputrescine, in Colon (PMID 34774955)
- [bisphenol F affects metabolic process] which affects the abundance of N-acetylserotonin, in Colon (PMID 34774955)
- [bisphenol F affects metabolic process] which affects the abundance of Norepinephrine, in Colon (PMID 34774955)
- [bisphenol F affects metabolic process] which affects the abundance of Pyridoxine, in Colon (PMID 34774955)
- [bisphenol F affects metabolic process] which affects the abundance of Pyrogallol, in Colon (PMID 34774955)
- [bisphenol F affects metabolic process] which affects the abundance of Resveratrol, in Colon (PMID 34774955)
- [bisphenol F affects metabolic process] which affects the abundance of saccharopine, in Colon (PMID 34774955)
- [bisphenol F affects metabolic process] which affects the abundance of Serotonin, in Colon (PMID 34774955)
- [bisphenol F affects metabolic process] which affects the abundance of Spermine, in Colon (PMID 34774955)
- [bisphenol F affects metabolic process] which affects the abundance of Stigmasterol, in Colon (PMID 34774955)
- [bisphenol F affects metabolic process] which affects the abundance of trehalose-6-phosphate, in Colon (PMID 34774955)
- [bisphenol F affects metabolic process] which affects the abundance of Uric Acid, in Colon (PMID 34774955)
- [bisphenol F affects metabolic process] which affects the abundance of Uridine, in Colon (PMID 34774955)
- [bisphenol F affects metabolic process] which affects the abundance of xanthosine, in Colon (PMID 34774955)
- 3-(2,4-dichloro-5-methoxyphenyl)-2-sulfanyl-4(3H)-quinazolinone inhibits the reaction [bisphenol F results in increased mitochondrial fission], in Embryonic Stem Cells, Myocytes, Cardiac, Mitochondria (PMID 34023961)
- [4-(2-phenyl-5,7-bis(trifluoromethyl)pyrazolo(1,5-a)pyrimidin-3-yl)phenol co-treated with Cyclosporine] inhibits the reaction [bisphenol F results in increased mitochondrial fission], in Embryonic Stem Cells, Myocytes, Cardiac, Mitochondria (PMID 34023961)
- bisphenol F results in increased mitochondrial fission, in Embryonic Stem Cells, Myocytes, Cardiac, Mitochondria (PMID 34023961)
- Cyclosporine inhibits the reaction [bisphenol F results in increased mitochondrial fission], in Embryonic Stem Cells, Myocytes, Cardiac, Mitochondria (PMID 34023961)
- Verapamil inhibits the reaction [bisphenol F results in increased mitochondrial fission], in Embryonic Stem Cells, Myocytes, Cardiac, Mitochondria (PMID 34023961)
- bisphenol F analog results in decreased mitochondrial permeability transition pore complex, in Prostate, Fibroblasts, Cell Line, Mitochondria (PMID 34474090)
- bisphenol F results in increased mitochondrion, in Embryonic Stem Cells, Myocytes, Cardiac, Mitochondria (PMID 34023961)
- bisphenol F affects mitochondrion localization, in Granulosa Cells, Cell Line, Transformed, Mitochondria (PMID 39929295)
- bisphenol F results in increased mitophagy, in Granulosa Cells, Cell Line, Transformed (PMID 39929295)
- bisphenol F affects mitotic cell cycle process, in MCF-7 Cells (PMID 31601247)
- [bisphenol F affects mitotic cell cycle process] which results in increased mitotic S phase, in MCF-7 Cells (PMID 31601247)
- bisphenol F results in increased negative regulation of androgen secretion, in Adrenal Glands, Adrenal Cortex, Cell Line, Tumor (PMID 38966215)
- bisphenol F results in increased negative regulation of cell cycle phase transition, in Ovary, Granulosa Cells, Cell Line, Transformed (PMID 37717640)
- bisphenol F results in increased negative regulation of cell population proliferation, in Endometrium (PMID 34831106)
- bisphenol F results in increased negative regulation of cell population proliferation, in Precursor Cells, B-Lymphoid, Cell Line, Tumor (PMID 32023790)
- NFE2L2 protein inhibits the reaction [bisphenol F results in increased negative regulation of cell population proliferation], in Precursor Cells, B-Lymphoid, Cell Line, Tumor (PMID 32023790)
- bisphenol F results in increased negative regulation of glutathione peroxidase activity, in Prostate, Cell Line (PMID 31875995)
- bisphenol F results in increased negative regulation of histone deacetylase activity, in MCF-7 Cells (PMID 36534918)
- bisphenol F results in increased negative regulation of superoxide dismutase activity, in Prostate, Cell Line (PMID 31875995)
- bisphenol F results in decreased neuron projection extension, in Neural Stem Cells (PMID 31812737)
- bisphenol F results in decreased oxidative phosphorylation, in Granulosa Cells, Cells, Cultured (PMID 39929295)
- bisphenol F results in increased positive regulation of apoptotic process, in Stromal Cells (PMID 35940389)
- bisphenol F results in increased positive regulation of apoptotic process, in Prostate, Epithelium, Cell Line, Transformed, PC-3 Cells (PMID 38134982)
- Acetylcysteine promotes the reaction [bisphenol F results in increased positive regulation of cell death], in Precursor Cells, B-Lymphoid, Cell Line, Tumor (PMID 32023790)
- bisphenol F results in increased positive regulation of cell death, in Endometrium (PMID 34831106)
- bisphenol F results in increased positive regulation of cell death, in Precursor Cells, B-Lymphoid, Cell Line, Tumor (PMID 32023790)
- bisphenol F inhibits the reaction [Lipopolysaccharides results in increased positive regulation of cell population proliferation], in Precursor Cells, B-Lymphoid, Cell Line, Tumor (PMID 32023790)
- bisphenol F results in increased positive regulation of cell population proliferation, in Cell Line, Tumor (PMID 28591870)
- bisphenol F results in increased positive regulation of estradiol secretion, in Ovary, Granulosa Cells, Cell Line, Transformed (PMID 37717640)
- IGF1R protein promotes the reaction [bisphenol F results in increased positive regulation of estradiol secretion], in Ovary, Granulosa Cells, Cell Line, Transformed (PMID 37717640)
- 1-Methyl-4-phenylpyridinium inhibits the reaction [bisphenol F results in increased positive regulation of intracellular estrogen receptor signaling pathway], in Endometrium (PMID 34831106)
- bisphenol F results in increased positive regulation of intracellular estrogen receptor signaling pathway, in Endometrium (PMID 34831106)
- Fulvestrant inhibits the reaction [bisphenol F results in increased positive regulation of intracellular estrogen receptor signaling pathway], in Endometrium (PMID 34831106)
- Acetylcysteine promotes the reaction [bisphenol F results in increased positive regulation of mitotic cell cycle], in Precursor Cells, B-Lymphoid, Cell Line, Tumor (PMID 32023790)
- bisphenol F inhibits the reaction [Lipopolysaccharides results in increased positive regulation of mitotic cell cycle], in Precursor Cells, B-Lymphoid, Cell Line, Tumor (PMID 32023790)
- bisphenol F results in increased positive regulation of progesterone secretion, in Ovary, Granulosa Cells, Cell Line, Transformed (PMID 37717640)
- IGF1R protein promotes the reaction [bisphenol F results in increased positive regulation of progesterone secretion], in Ovary, Granulosa Cells, Cell Line, Transformed (PMID 37717640)
- bisphenol F results in increased positive regulation of reactive oxygen species biosynthetic process, in Precursor Cells, B-Lymphoid, Cell Line, Tumor (PMID 32023790)
- bisphenol F results in increased positive regulation of reactive oxygen species biosynthetic process, in Ovary, Epithelial Cells, Cell Line, Tumor (PMID 39059691)
- [bisphenol F results in increased positive regulation of reactive oxygen species biosynthetic process] which results in increased abundance of Reactive Oxygen Species, in Precursor Cells, B-Lymphoid, Cell Line, Tumor (PMID 32023790)
- bisphenol F results in increased positive regulation of steroid hormone secretion, in Ovary, Granulosa Cells, Cell Line, Transformed (PMID 37717640)
- bisphenol F results in increased positive regulation of steroid hormone secretion, in Adrenal Glands, Adrenal Cortex, Cell Line, Tumor (PMID 38966215)
- [bisphenol F results in increased positive regulation of thyroid hormone generation] which results in increased secretion of Thyroxine, in Serum (PMID 30940137)
- bisphenol F affects progesterone secretion, in Granulosa Cells, Cells, Cultured (PMID 37182577)
- [bisphenol F affects progesterone secretion] which results in decreased secretion of Progesterone, in Granulosa Cells, Cells, Cultured (PMID 37182577)
- bisphenol F results in increased protein oxidation, in Erythrocytes (PMID 29079494)
- 4-(2-phenyl-5,7-bis(trifluoromethyl)pyrazolo(1,5-a)pyrimidin-3-yl)phenol inhibits the reaction [bisphenol F results in increased protein serine/threonine phosphatase activity], in Embryonic Stem Cells, Myocytes, Cardiac (PMID 34023961)
- 4-(2-phenyl-5,7-bis(trifluoromethyl)pyrazolo(1,5-a)pyrimidin-3-yl)phenol promotes the reaction [Cyclosporine inhibits the reaction [bisphenol F results in increased protein serine/threonine phosphatase activity]], in Embryonic Stem Cells, Myocytes, Cardiac (PMID 34023961)
- bisphenol F results in increased protein serine/threonine phosphatase activity, in Embryonic Stem Cells, Myocytes, Cardiac (PMID 34023961)
- Cyclosporine inhibits the reaction [bisphenol F results in increased protein serine/threonine phosphatase activity], in Embryonic Stem Cells, Myocytes, Cardiac (PMID 34023961)
- Cyclosporine promotes the reaction [4-(2-phenyl-5,7-bis(trifluoromethyl)pyrazolo(1,5-a)pyrimidin-3-yl)phenol inhibits the reaction [bisphenol F results in increased protein serine/threonine phosphatase activity]], in Embryonic Stem Cells, Myocytes, Cardiac (PMID 34023961)
- Verapamil inhibits the reaction [bisphenol F results in increased protein serine/threonine phosphatase activity], in Embryonic Stem Cells, Myocytes, Cardiac (PMID 34023961)
- 4-(2-phenyl-5,7-bis(trifluoromethyl)pyrazolo(1,5-a)pyrimidin-3-yl)phenol inhibits the reaction [[bisphenol F affects protein targeting to mitochondrion] which results in increased import of DNM1L protein], in Embryonic Stem Cells, Myocytes, Cardiac, Mitochondria (PMID 34023961)
- bisphenol F affects protein targeting to mitochondrion, in Embryonic Stem Cells, Myocytes, Cardiac, Mitochondria (PMID 34023961)
- [bisphenol F affects protein targeting to mitochondrion] which results in increased import of DNM1L protein, in Embryonic Stem Cells, Myocytes, Cardiac, Mitochondria (PMID 34023961)
- Cyclosporine inhibits the reaction [[bisphenol F affects protein targeting to mitochondrion] which results in increased import of DNM1L protein], in Embryonic Stem Cells, Myocytes, Cardiac, Mitochondria (PMID 34023961)
- Verapamil inhibits the reaction [[bisphenol F affects protein targeting to mitochondrion] which results in increased import of DNM1L protein], in Embryonic Stem Cells, Myocytes, Cardiac, Mitochondria (PMID 34023961)
- bisphenol F results in increased reactive oxygen species biosynthetic process, in MCF-7 Cells (PMID 26916392)
- [Acetylcysteine results in increased reactive oxygen species metabolic process] inhibits the reaction [bisphenol F results in increased abundance of Reactive Oxygen Species], in Precursor Cells, B-Lymphoid, Cell Line, Tumor (PMID 32023790)
- bisphenol F analog affects reactive oxygen species metabolic process, in Prostate, Fibroblasts, Cell Line, Mitochondria (PMID 34474090)
- [bisphenol F analog affects reactive oxygen species metabolic process] which results in increased abundance of Reactive Oxygen Species, in Prostate, Fibroblasts, Cell Line, Mitochondria (PMID 34474090)
- bisphenol F results in increased reactive oxygen species metabolic process, in Breast, Cell Line, Tumor (PMID 39736419)
- [bisphenol F results in increased reactive oxygen species metabolic process] which results in increased abundance of Reactive Oxygen Species, in Breast, Cell Line, Tumor, Intracellular Space (PMID 39736419)
- bisphenol F affects regulation of membrane depolarization during cardiac muscle cell action potential, in Induced Pluripotent Stem Cells, Myocytes, Cardiac (PMID 38310357)
- bisphenol F affects regulation of mitochondrial membrane potential, in Granulosa Cells, Cells, Cultured, Mitochondria (PMID 39929295)
- [[Endocrine Disruptors results in increased abundance of bisphenol F] which affects response to oxidative stress] which affects the abundance of 8-epi-prostaglandin F2alpha, in Urine (PMID 34619205)
- [[Endocrine Disruptors results in increased abundance of bisphenol F] which affects response to oxidative stress] which affects the abundance of 8-Hydroxy-2'-Deoxyguanosine, in Urine (PMID 34619205)
- bisphenol F affects serine family amino acid biosynthetic process, in Hep G2 Cells (PMID 31121516)
- bisphenol F results in increased stress granule assembly, in Bone and Bones, Cell Line, Tumor (PMID 33431410)
- bisphenol F results in decreased superoxide dismutase activity, in Ovary, Epithelial Cells, Cell Line, Tumor (PMID 39059691)
- bisphenol F affects testosterone biosynthetic process, in Adrenal Cortex, Cell Line, Tumor (PMID 33753083)
- [bisphenol F affects testosterone biosynthetic process] which results in decreased abundance of Testosterone, in Adrenal Cortex, Cell Line, Tumor (PMID 33753083)
- bisphenol F results in decreased testosterone biosynthetic process, in Testis (PMID 28482050)
- bisphenol F affects threonine biosynthetic process, in Hep G2 Cells (PMID 31121516)
- bisphenol F affects tyrosine biosynthetic process, in Hep G2 Cells (PMID 31121516)
- bisphenol F affects valine biosynthetic process, in Hep G2 Cells (PMID 31121516)
- bisphenol F results in increased wound healing, spreading of cells, in MCF-7 Cells (PMID 31601247)
- Fulvestrant inhibits the reaction [bisphenol F results in increased wound healing, spreading of cells], in MCF-7 Cells (PMID 31601247)
